2-Hydroxy-6-oxo-6-(4'-chlorophenyl)-hexa-2,4-dienoate (cpd03993) in ModelSEED biochemistry

formula C12H8ClO4, charge -1, mass 251.0; SMILES O=C([O-])/C(O)=C/C=C\C(=O)c1ccc(Cl)cc1; InChIKey BKVFPMUIZMNOHF-VZLSHGEGSA-M

KEGG C06587

Formed in:
- O2 + 2,3-Dihydroxy-4'-chlorobiphenyl => H+ + 2-Hydroxy-6-oxo-6-(4'-chlorophenyl)-hexa-2,4-dienoate (rxn03559, EC 1.13.11.39)
Consumed in:
- H2O + 2-Hydroxy-6-oxo-6-(4'-chlorophenyl)-hexa-2,4-dienoate => H+ + Oxopent-4-enoate + 4-Chlorobenzoate (rxn03660, EC 3.7.1.8)